MNXR161514: Phospholipid: diacylglycerol acyltransferase (16:1(9Z)/16:0/16:0)

Reaction: 1,2-Diacyl-sn-glycerol(16:1(9Z)/16:0) + Phosphatidylethanolamine(18:2(9Z,12Z)/16:0) = 1-18:2(9Z,12Z)-2-lysophosphatidylethanolamine + Triacylglycerol (16:1(9Z)/16:0/16:0)
Not balanced or not checked.
Compounds:
- 1,2-Diacyl-sn-glycerol(16:1(9Z)/16:0) (MNXM1091520; biggM:12dgr1619Z160)
- Phosphatidylethanolamine(18:2(9Z,12Z)/16:0) (MNXM1093889; biggM:pe182n6160)
- 1-18:2(9Z,12Z)-2-lysophosphatidylethanolamine (MNXM1091656; biggM:1agpe182)
- Triacylglycerol (16:1(9Z)/16:0/16:0) (MNXM1094190; biggM:tag1619Z160160)

The same reaction in each source database:
- BiGG PLDAGAT_HDE_PALM_PALM_PE_16_c (Phospholipid: diacylglycerol acyltransferase (16:1(9Z)/16:0/16:0)): 1-18:2(9Z,12Z)-2-lysophosphatidylethanolamine + Triacylglycerol (16:1(9Z)/16:0/16:0) = 1,2-Diacyl-sn-glycerol(16:1(9Z)/16:0) + Phosphatidylethanolamine(18:2(9Z,12Z)/16:0)
